Transcription factor: HOXB3 (homeobox B3)
Species: Homo sapiens
Database: OmniPath curated transcription factor targets

Targets, with the resources that list them (1):
- OTX2 (orthodenticle homeobox 2): CollecTRI, DoRothEA, ExTRI, JASPAR, RegNetwork, SIGNOR, TRED; PMID 9556594
